Metabolic nodes influenced by the transcription factor LigR
Novosphingobium aromaticivorans LigR coordinates transcription of genes involved in metabolism of multiple types of aromatics. Laura Rodríguez-Castro, et al. mSystems. 2025 Dec;10(12). PMC12710314, F8

Metabolic nodes influenced by the transcription factor LigR. Blue arrows indicate the reactions activated by LigR in the parent strain. Yellow arrows show alternative pathways favored in the ΔLigR mutant. The intradiol branch for catechol degradation, which is not affected by the presence or absence of LigR, is shown by a solid black arrow. The dotted black arrow indicates a spontaneous reaction. 3-MGA, 3-O-methylgallic acid; 4-CA, 4-coumaric acid; CHMOD, 4-carboxy-2-hydroxy-6-methoxy-6-oxohexa-2,4-dienoate; GA, gallic acid; OMA, 4-oxalomesaconate; PCA, protocatechuic acid; PDC, 2-pyrone-4,6-dicarboxylic acid; SA, syringic acid; VA, vanillic acid
